MetaCyc pathway class: Phosphatidylinositol Biosynthesis

ModelSEED biochemistry holds 6 reactions in this class.

Broader classes: Phospholipid Biosynthesis; Fatty Acid and Lipid Biosynthesis

Pathways whose reactions all fall in this class (2):
- phosphatidylinositol biosynthesis I (bacteria) (4 reactions)
- phosphatidylinositol biosynthesis II (eukaryotes) (2 reactions)